Summary of the glucose-TOR-PD signaling network in plants
TOR dynamically regulates plant cell–cell transport. Jacob O. Brunkard, et al. Proc Natl Acad Sci U S A. 2020 Mar 3;117(9):5049-5058. PMC7060719, F6

Summary of the glucose-TOR-PD signaling network in plants. A forward genetic screen uncovered two mutants, ise3 and ise4/reptin-1, that decrease TOR activity and increase PD transport. As a component of R2TP, Reptin promotes assembly of the active TORC1 dimer (). spaghetti, another R2TP mutant, also decreases TOR activity and increases PD transport (). OXPHOS promotes TOR activity and is disrupted by loss of ISE3 () or inhibition of the glucose-glycolysis-OXPHOS-TOR signaling axis (). Direct assays reported here demonstrate that TOR restricts PD transport (), and TOR activity correlates with decreased PD transport during leaf maturation (). Chemical, genetic, and physiological treatments that impact each step in this pathway are indicated; each of these conditions affects PD transport, as described in the text.
